Variant: XPA mutation
KEGG variant 7507v1, Homo sapiens
Type: Loss of function
Gene: XPA  DNA repair protein complementing XP-A cells isoform 1

[Variations]
- mutations; OmimVar: 611153

[Networks]
- Nucleotide excision repair (nt06502)

[Diseases]
- Xeroderma pigmentosum (H01428)

[References]
- Tanaka K et al. Analysis of a human DNA excision repair gene involved in group A xeroderma pigmentosum and containing a zinc-finger domain. Nature 348:73-6 (1990) PMID:2234061
